Relations of Homo sapiens LLGL2 in Comparative Toxicogenomics Database, through Pathway Commons
Gene-to-gene relations here were derived automatically, often by joining two papers through a shared chemical. They need not mean that one gene acts on the other.

LLGL2 has its expression controlled by NOG [PMID 27188386]; TGFB1 [PMID 30165855].
LLGL2 has its state changed by ADIPOQ [PMID 17962382, 19081562]; AKR1C3 [PMID 17962382, 19010312, 20036328]; AQP7 [PMID 11972053, 32406909]; AQP9 [PMID 11972053, 19341753, 32406909]; AS3MT [PMID 28537708, 32406909]; BMP15 [PMID 17962382, 22366471]; BMP2 [PMID 17962382, 23313114]; CGA [PMID 17962382, 19501113, 20378682, 22451503]; CGB3 [PMID 8263139, 17962382, 18191855, 19368227, 20130263, 22429990 and 2 more]; CGB5 [PMID 8263139, 17962382, 18191855, 19368227, 20130263, 22429990 and 2 more]; CGB8 [PMID 8263139, 17962382, 18191855, 19368227, 20130263, 22429990 and 2 more]; COMT [PMID 15288375, 17962382]; CTSL [PMID 23968587, 32406909]; CYP19A1 [PMID 9435150, 16024248, 16030167, 16054388, 16569475, 17962382 and 4 more]; CYP1A1 [PMID 17962382, 31374317]; CYP2C19 [PMID 9714305, 17962382]; ESR1 [PMID 16061840, 17962382]; ESRRA [PMID 17962382, 20351196]; FGF8 [PMID 17962382]; FGF9 [PMID 17962382, 22798350]; FSHB [PMID 8263139, 17028438, 17962382, 18535249, 19081562, 19501113 and 12 more]; GDF9 [PMID 17962382, 22366471]; GSTO1 [PMID 16930657, 32406909]; HSD17B1 [PMID 16054388, 17962382, 18855374]; HSD17B12 [PMID 16166196, 17280614, 17641292, 17962382].
LLGL2 has its state changed by HSD17B2 [PMID 16054388, 17962382]; HSD17B4 [PMID 16054388, 17962382]; HSD17B7 [PMID 16054388, 17962382]; IGF1 [PMID 17656051, 17962382, 19081562, 21239528, 21315524, 22798350 and 2 more]; IGF2 [PMID 17962382, 24055520]; LHB [PMID 8263139, 17962382, 19394185, 23433069]; NAMPT [PMID 17962382, 23315983]; PNP [PMID 12928150, 19248796, 32406909]; PRL [PMID 2943108, 12650681, 17962382]; SLCO1B1 [PMID 16479312, 32406909]; SULT1E1 [PMID 17962382]; TGFB1 [PMID 17962382, 18635743]; TNF [PMID 16030167, 17962382].
LLGL2 is affected by 17beta-estradiol [PMID 17962382, 21185374, 30165855]; 3-Nitrobenzanthrone [PMID 34036453]; CGP 52608 [PMID 28238834]; Lactic Acid [PMID 30851411]; N(alpha)-methyl-L-tryptophan [PMID 31054353]; N-methyl-4-phenylpyridinium [PMID 24810058]; alpha phellandrene [PMID 25075043]; aristolochic acid A [PMID 33212167]; arsenite(3-) [PMID 32406909]; benzo[a]pyrene [PMID 27901495, 32234424]; bisphenol A [PMID 31601247]; caffeine [PMID 35688186]; cisplatin [PMID 27392435]; coumarin [PMID 35688186]; cyclosporin A [PMID 20106945, 25562108]; dimethyl sulfoxide [PMID 24834073]; dorsomorphin [PMID 27188386]; doxorubicin [PMID 29803840]; ivermectin [PMID 32959892]; nickel sulfate [PMID 22714537]; silicon dioxide [PMID 25895662]; sodium arsenite [PMID 34032870]; sunitinib [PMID 31533062]; trichostatin A [PMID 24935251, 26272509, 27188386, 28542535]; valproic acid [PMID 25979313, 26272509, 27188386, 29154799].
LLGL2 is affected by vorinostat [PMID 27188386]; zoledronic acid [PMID 24714768].
LLGL2 is in a complex with ESR1; G3BP1; NCOA1; NCOA2; RORA.